Chlorophyll biosynthesis in Prochlorococcus marinus subsp. pastoris (strain CCMP1986 / NIES-2087 / MED4)

Class: Porphyrin-containing compound metabolism

Member: Glutamyl-tRNA reductase, gene hemA (PMM0768), UniProt Q7V1T7, EC 1.2.1.70
  (S)-4-amino-5-oxopentanoate + tRNA(Glu) + NADP(+) = L-glutamyl-tRNA(Glu) + NADPH + H(+) [RHEA:12344]
  Function: Catalyzes the NADPH-dependent reduction of glutamyl-tRNA(Glu) to glutamate 1-semialdehyde (GSA).
  Evidence for the pathway: by sequence model
Member: Porphobilinogen deaminase, gene hemC (PMM0495), UniProt Q7V2I1, EC 2.5.1.61
  4 porphobilinogen + H2O = hydroxymethylbilane + 4 NH4(+) [RHEA:13185]
  Cofactors: dipyrromethane
  Evidence for the pathway: by sequence model
Member: Glutamate-1-semialdehyde 2,1-aminomutase, gene hemL (PMM0483), UniProt Q7V2J3, EC 5.4.3.8
  (S)-4-amino-5-oxopentanoate = 5-aminolevulinate [RHEA:14265]
  Cofactors: pyridoxal 5'-phosphate
  Location: Cytoplasm
  Evidence for the pathway: by sequence model
